NanR - Enterobacteriales
Enterobacteriales, RegPrecise 3

Biological process: Sialic acid utilization
Effector: N-acetylneuraminic acid
Regulator family: GntR/Others
Regulator type: Transcription factor
Regulation mode: repressor (activator)
Genomes: Salmonella typhimurium LT2 (5 genes); Citrobacter koseri ATCC BAA-895 (2 genes); Enterobacter sp. 638 (4 genes); Edwardsiella tarda EIB202 (4 genes); Escherichia coli str. K-12 substr. MG1655 (9 genes)
Most common sites: CTGGTATAACAGGTATAAAGGTA, CTGGTATAACAGGTATACAGGTA, CTGGTATAACAGGTATAAAGGTG

Regulated gene orthologs, most conserved first:
- nanA (N-acetylneuraminate lyase (EC 4.1.3.3)): 5 of 5 genomes (STM3339, CKO_04629, Ent638_3661, ETAE_1381, b3225)
- nanT (Sialic acid transporter (permease) NanT): 5 of 5 genomes (STM3338, CKO_04628, Ent638_3660, ETAE_1382, b3224)
- nanK (N-acetylmannosamine kinase (EC 2.7.1.60)): 4 of 5 genomes (STM3336, Ent638_3659, ETAE_1383, b3222)
- yhcH (Uncharacterized protein yhcH): 4 of 5 genomes (STM3335, Ent638_3658, ETAE_1384, b3221)
- nanE (N-acetylmannosamine-6-phosphate 2-epimerase (EC 5.1.3.9)): 2 of 5 genomes (STM3337, b3223)
- nanC (N-acetylneuraminic acid outer membrane channel protein NanC): 1 of 5 genomes (b4311)
- nanM (Sialic acid-induced transmembrane protein YjhT(NanM), possible mutarotase): 1 of 5 genomes (b4310)
- yjhB (a paralog of sialic acid transporter): 1 of 5 genomes (b4279)
- yjhC (putative dehydrogenase): 1 of 5 genomes (b4280)
